3-(2-Chloro-3-hydroxy-4-methoxyphenyl)-3-hydroxypropanoyl-[pcp]
KEGG compound C21361

## Properties
Formula: C10H10ClO4SR

## Pathways
Biosynthesis of enediyne antibiotics (map01059)
Biosynthesis of secondary metabolites (map01110)

## Cross-references
PubChem: 319902596
